A human disease entry

Genes
AXIN2 (axin 2)

Pathways
Wnt signaling pathway (hsa04310)

Networks
WNT signaling (nt06505)

The disease described above: Oligodontia-colorectal cancer syndrome
KEGG disease H00857
Category: Congenital malformation

Oligodontia-colorectal cancer syndrome (ODCRCS) is a condition of dominant inheritance in which severe permanent tooth agenesis and a variable colorectal neoplasia occur. Affected individuals lack at least eight permanent teeth. The disease is caused by a nonsense mutation in AXIN2.

Classification
Human diseases in ICD-11 classification > 20 Developmental anomalies > Multiple developmental anomalies or syndromes > LD27  Syndromes with skin or mucosal anomalies as a major feature
Pathway-based classification of diseases > Signal transduction > nt06505  WNT signaling

Cross-references
ICD-11: LD27.0Y
MeSH: C563898
OMIM: 608615

References
Lammi L et al. Mutations in AXIN2 cause familial tooth agenesis and predispose to colorectal cancer. Am J Hum Genet 74:1043-50 (2004) doi:10.1086/386293
Bailleul-Forestier I et al. The genetic basis of inherited anomalies of the teeth. Part 1: clinical and molecular aspects of non-syndromic dental disorders. Eur J Med Genet 51:273-91 (2008) doi:10.1016/j.ejmg.2008.02.009
Marvin ML et al. AXIN2-associated autosomal dominant ectodermal dysplasia and neoplastic syndrome. Am J Med Genet A 155A:898-902 (2011) doi:10.1002/ajmg.a.33927
